Left side:
- L-histidyl-[protein]: GENERIC:9745; reactive part L-histidine residue (CHEBI:29979)
- NAD(+) [NAD(1−)]: CHEBI:57540; formula C21H26N7O14P2, charge -1; SMILES NC(=O)c1ccc[n+]([C@@H]2O[C@H](COP(=O)([O-])OP(=O)([O-])OC[C@H]3O[C@@H](n4cnc5c(N)ncnc54)[C@H](O)[C@@H]3O)[C@@H](O)[C@H]2O)c1
Right side:
- N(tele)-(ADP-D-ribosyl)-L-histidyl-[protein]: GENERIC:18085; reactive part N(tele)-(ADP-D-ribosyl)-L-histidyl residue (CHEBI:191398)
- nicotinamide: CHEBI:17154; formula C6H6N2O, charge 0; SMILES NC(=O)c1cccnc1
- H(+) [hydron]: CHEBI:15378; formula H, charge 1; SMILES [H+]
Reaction SMILES (left to right): *N[C@@H](CC1=CNC=N1)C(*)=O.NC(=O)C1=CC=C[N+]([C@@H]2O[C@H](COP(=O)([O-])OP(=O)([O-])OC[C@H]3O[C@@H](N4C=NC5=C4N=CN=C5N)[C@H](O)[C@@H]3O)[C@@H](O)[C@H]2O)=C1>>*N[C@@H](CC1=CN(C2O[C@H](COP(=O)([O-])OP(=O)([O-])OC[C@H]3O[C@@H](N4C=NC5=C4N=CN=C5N)[C@H](O)[C@@H]3O)[C@@H](O)[C@H]2O)C=N1)C(*)=O.NC(=O)C1=CC=CN=C1.[H+]
Status: approved, chemically balanced.

Enzymes curated in Swiss-Prot (9 proteins, 9 organisms):
- Homo sapiens (Human): PARP1, Poly [ADP-ribose] polymerase 1 (P09874; physiological direction left-to-right; experimental; PMID:35393539)
- Bos taurus (Bovine): PARP1, Poly [ADP-ribose] polymerase 1 (P18493; physiological direction left-to-right; by similarity)
- Cricetulus griseus (Chinese hamster) (Cricetulus barabensis griseus): PARP1, Poly [ADP-ribose] polymerase 1 (Q9R152; physiological direction left-to-right; by similarity)
- Danio rerio (Zebrafish) (Brachydanio rerio): parp1, Poly [ADP-ribose] polymerase 1 (Q5RHR0; physiological direction left-to-right; by similarity)
- Gallus gallus (Chicken): PARP1, Poly [ADP-ribose] polymerase 1 (P26446; physiological direction left-to-right; by similarity)
- Mus musculus (Mouse): Parp1, Poly [ADP-ribose] polymerase 1 (P11103; physiological direction left-to-right; by similarity)
- Oncorhynchus masou (Cherry salmon) (Masu salmon): parp1, Poly [ADP-ribose] polymerase 1 (Q08824; physiological direction left-to-right; by similarity)
- Rattus norvegicus (Rat): Parp1, Poly [ADP-ribose] polymerase 1 (P27008; physiological direction left-to-right; by similarity)
- Xenopus laevis (African clawed frog): parp1, Poly [ADP-ribose] polymerase 1 (P31669; physiological direction left-to-right; by similarity)

Literature: PMID:35393539

These participants make up RHEA:72071: L-histidyl-[protein] + NAD(+) = N(tele)-(ADP-D-ribosyl)-L-histidyl-[protein] + nicotinamide + H(+)
Gene Ontology function: GO:0140815 NAD+-protein-histidine ADP-ribosyltransferase activity
